# CXCR4
Organism: Homo sapiens
Protein name: C-X-C chemokine receptor type 4

Receptors in cell-cell communication lists:
1. CCR5 (C-C chemokine receptor type 5): listed by Cellinker (via LIANA)
2. CCR7 (C-C chemokine receptor type 7): listed by Cellinker (via LIANA)
3. DPP4 (Dipeptidyl peptidase 4): listed by Cellinker (via LIANA)